EC 1.14.14.48: jasmonoyl-L-amino acid 12-hydroxylase (BRENDA)
Reaction: a jasmonoyl-L-amino acid + [reduced NADPH-hemoprotein reductase] + O2 = a 12-hydroxyjasmonoyl-L-amino acid + [oxidized NADPH-hemoprotein reductase] + H2O
Class: Oxidoreductases > Acting on paired donors, with incorporation or reduction of molecular oxygen > With reduced flavin or flavoprotein as one donor, and incorporation of one atom of oxygen into the other donor
Synonyms: CYP94B1, CYP94B3, JA-Ile 12-hydroxylase, JA-Ile-12-hydroxylase, jasmonoyl-L-isoleucine-12-hydroxylase, jasmonyl-L-isoleucine 12-hydroxylase
MetaCyc pathways: jasmonoyl-L-isoleucine inactivation

Protein:
- A0A1J6JQE7; Nicotiana attenuata [Luo 2016]
- CYP94B1 (Q9FMV7), CYP94B3 (Q9SMP5) (CYP94B1 (Q9FMV7): ecotype Col-0; CYP94B3 (Q9SMP5): ecotype Col-0); Arabidopsis thaliana [Koo 2014, Bruckhoff 2016]
- CYP94B1 (Q9FMV7), CYP94B3 (Q9SMP5) (CYP94B1 (Q9FMV7): ecotype Columbia-0; CYP94B3 (Q9SMP5): ecotype Columbia-0); Arabidopsis thaliana [Poudel 2016]
- CYP94B3 (Q9SMP5); Arabidopsis thaliana [Heitz 2012, Aubert 2015, Kitaoka 2014, Kitaoka 2011]
- CYP94B3 (Q9SMP5) (ecotype Col-0); Arabidopsis thaliana [Koo 2011]
- CYP94B3 (Q9SMP5) (ecotype Columbia-0); Arabidopsis thaliana [Widemann 2015]

Natural substrates and products:
- a jasmonoyl-L-amino acid + [reduced NADPH-hemoprotein reductase] + O2 -> a 12-hydroxyjasmonoyl-L-amino acid + [oxidized NADPH-hemoprotein reductase] + H2O; Arabidopsis thaliana [Kitaoka 2014]
- jasmonoyl-L-isoleucine + [reduced NADPH-hemoprotein reductase] + O2 -> 12-hydroxyjasmonoyl-L-isoleucine + [oxidized NADPH-hemoprotein reductase] + H2O; Arabidopsis thaliana [Heitz 2012, Koo 2014]

Substrates and products:
- no activity with jasmonoyl-L-alanine, jasmonoyl-glycine, jasmonoyl-L-tryptophan, and jasmonoyl-1-aminocyclopropane-1-carboxylic acid; Arabidopsis thaliana [Kitaoka 2014]
- jasmonoyl-L-isoleucine + [reduced NADPH-hemoprotein reductase] + O2 -> 12-hydroxyjasmonoyl-L-isoleucine + [oxidized NADPH-hemoprotein reductase] + H2O; Arabidopsis thaliana, Nicotiana attenuata [Poudel 2016, Luo 2016, Aubert 2015, Widemann 2015, Kitaoka 2014, Kitaoka 2011, Bruckhoff 2016, Koo 2011]
- jasmonoyl-L-leucine + [reduced NADPH-hemoprotein reductase] + O2 -> 12-hydroxyjasmonoyl-L-leucine + [oxidized NADPH-hemoprotein reductase] + H2O; Arabidopsis thaliana [Kitaoka 2014]
- jasmonoyl-L-phenylalanine + [reduced NADPH-hemoprotein reductase] + O2 -> 12-hydroxyjasmonoyl-L-phenylalanine + [oxidized NADPH-hemoprotein reductase] + H2O; Arabidopsis thaliana [Widemann 2015, Kitaoka 2014]
- jasmonoyl-L-valine + [reduced NADPH-hemoprotein reductase] + O2 -> 12-hydroxyjasmonoyl-L-valine + [oxidized NADPH-hemoprotein reductase] + H2O; Arabidopsis thaliana [Kitaoka 2014]

Function:
- malfunction (enzyme silencing greatly enhances plant resistance to the generalist insect herbivore, Spodoptera litura); Nicotiana attenuata [Luo 2016]
- metabolism (the enzyme plays a major regulatory role in controlling the level of jasmonyl-L-isoleucine in plants); Arabidopsis thaliana [Kitaoka 2011]
- physiological function (CYP94B3 negatively regulates wound-induced gene expression of jasmonate-zim-domain proteins 8 and 10); Arabidopsis thaliana [Koo 2011]
- physiological function (the enzyme contribute to the attenuation of jasmonoyl-L-isoleucine-dependent wound responses); Arabidopsis thaliana [Poudel 2016]
- physiological function (the enzyme plays an essential role for jasmonate response after wounding); Arabidopsis thaliana [Bruckhoff 2016]

Expression:
- up-regulated (CYP94B3 like-1 and -2 gene transcripts are strongly induced by wounding and simulated herbivore feeding); Nicotiana attenuata [Luo 2016]
- up-regulated (enzyme expression is induced by wounding); Arabidopsis thaliana [Kitaoka 2011]
- up-regulated (gene expression is clearly upregulated after fungal infection with Botrytis cinerea); Arabidopsis thaliana [Aubert 2015]

Localisation:
- endoplasmic reticulum; Arabidopsis thaliana [Koo 2014]

Source tissue:
- flower; Arabidopsis thaliana [Bruckhoff 2016]
- leaf; Arabidopsis thaliana [Poudel 2016, Heitz 2012, Koo 2014, Aubert 2015, Kitaoka 2011, Bruckhoff 2016]
- root; Arabidopsis thaliana [Bruckhoff 2016]
- seedling; Arabidopsis thaliana [Bruckhoff 2016]

Cloning:
- expressed in Pichia pastoris; Arabidopsis thaliana [Kitaoka 2011]
- expressed in Saccharomyces cerevisiae WAT11 cells; Arabidopsis thaliana [Heitz 2012, Widemann 2015, Koo 2011]

Names used:
- CYP94B1; Arabidopsis thaliana [Poudel 2016, Koo 2014, Bruckhoff 2016]
- CYP94B3; Arabidopsis thaliana, Nicotiana attenuata [Poudel 2016, Luo 2016, Heitz 2012, Koo 2014, Aubert 2015, Widemann 2015, Kitaoka 2014, Kitaoka 2011, Bruckhoff 2016, Koo 2011]
- JA-Ile 12-hydroxylase; Arabidopsis thaliana [Kitaoka 2011]
- JA-Ile-12-hydroxylase; Arabidopsis thaliana [Koo 2011]
- jasmonoyl-L-isoleucine-12-hydroxylase; Arabidopsis thaliana [Poudel 2016]
- jasmonyl-L-isoleucine 12-hydroxylase; Arabidopsis thaliana [Kitaoka 2011]

References:
[Poudel 2016] Poudel, A.N.; Zhang, T.; Kwasniewski, M.; Nakabayashi, R.; Saito, K.; Koo, A.J. Mutations in jasmonoyl-L-isoleucine-12-hydroxylases suppress multiple JA-dependent wound responses in Arabidopsis thaliana (2016), Biochim. Biophys. Acta, 1861, 1396-1408 .
[Luo 2016] Luo, J.; Wei, K.; Wang, S.; Zhao, W.; Ma, C.; Hettenhausen, C.; Wu, J.; Cao, G.; Sun, G.; Baldwin, I.T.; Wu, J.; Wang, L. COI1-regulated hydroxylation of jasmonoyl-L-isoleucine impairs Nicotiana attenuata's resistance to the generalist herbivore Spodoptera litura (2016), J. Agric. Food Chem., 64, 2822-2831 .
[Heitz 2012] Heitz, T.; Widemann, E.; Lugan, R.; Miesch, L.; Ullmann, P.; Desaubry, L.; Holder, E.; Grausem, B.; Kandel, S.; Miesch, M.; Werck-Reichhart, D.; Pinot, F. Cytochromes P450 CYP94C1 and CYP94B3 catalyze two successive oxidation steps of plant hormone jasmonoyl-isoleucine for catabolic turnover (2012), J. Biol. Chem., 287, 6296-6306 .
[Koo 2014] Koo, A.J.; Thireault, C.; Zemelis, S.; Poudel, A.N.; Zhang, T.; Kitaoka, N.; Brandizzi, F.; Matsuura, H.; Howe, G.A. Endoplasmic reticulum-associated inactivation of the hormone jasmonoyl-L-isoleucine by multiple members of the cytochrome P450 94 family in Arabidopsis (2014), J. Biol. Chem., 289, 29728-29738 .
[Aubert 2015] Aubert, Y.; Widemann, E.; Miesch, L.; Pinot, F.; Heitz, T.; J. Exp. Bot. 66, 3879-3892 (2015) CYP94-mediated jasmonoyl-isoleucine hormone oxidation shapes jasmonate profiles and attenuates defence responses to Botrytis cinerea infection
[Widemann 2015] Widemann, E.; Grausem, B.; Renault, H.; Pineau, E.; Heinrich, C.; Lugan, R.; Ullmann, P.; Miesch, L.; Aubert, Y.; Miesch, M.; Heitz, T.; Pinot, F. Sequential oxidation of jasmonoyl-phenylalanine and jasmonoyl-isoleucine by multiple cytochrome P450 of the CYP94 family through newly identified aldehyde intermediates (2015), Phytochemistry, 117, 388-399 .
[Kitaoka 2014] Kitaoka, N.; Kawaide, H.; Amano, N.; Matsubara, T.; Nabeta, K.; Takahashi, K.; Matsuura, H. CYP94B3 activity against jasmonic acid amino acid conjugates and the elucidation of 12-O-beta-glucopyranosyl-jasmonoyl-L-isoleucine as an additional metabolite (2014), Phytochemistry, 99, 6-13 .
[Kitaoka 2011] Kitaoka, N.; Matsubara, T.; Sato, M.; Takahashi, K.; Wakuta, S.; Kawaide, H.; Matsui, H.; Nabeta, K.; Matsuura, H. Arabidopsis CYP94B3 encodes jasmonyl-L-isoleucine 12-hydroxylase, a key enzyme in the oxidative catabolism of jasmonate (2011), Plant Cell Physiol., 52, 1757-1765 .
[Bruckhoff 2016] Bruckhoff, V.; Haroth, S.; Feussner, K.; Koenig, S.; Brodhun, F.; Feussner, I. Functional characterization of CYP94-genes and identification of a novel jasmonate catabolite in flowers (2016), PLoS ONE, 11, e0159875 .
[Koo 2011] Koo, A.J.; Cooke, T.F.; Howe, G.A. Cytochrome P450 CYP94B3 mediates catabolism and inactivation of the plant hormone jasmonoyl-L-isoleucine (2011), Proc. Natl. Acad. Sci. USA, 108, 9298-9303 .